Nevadensin (cpd07000) in ModelSEED biochemistry

formula C18H15O7, charge -1, mass 344.0; SMILES COc1ccc(-c2cc(=O)c3c(O)c(OC)c([O-])c(OC)c3o2)cc1; InChIKey KRFBMPVGAYGGJE-UHFFFAOYSA-M

Synonyms: 5,7-dihydroxy-6,8,4'-trimethoxyflavone; flavone, 5,7-dihydroxy-4',6,8-trimethoxy-; lysionotin; nebadensin; pedunculin

KEGG C10111; MetaCyc CPD-15468

Formed in:
- S-Adenosyl-L-methionine + 4H-1-benzopyran-4-one, 5,7,8-trihydroxy-6-methoxy-2-(4-methoxyphenyl)- <=> S-Adenosyl-homocysteine + H+ + Nevadensin (rxn40822)
- O2 + 2-Oxoglutarate + Gardenin B => CO2 + Succinate + Formaldehyde + H+ + Nevadensin (rxn47223)